Organism: Staphylococcus aureus (strain COL)

Sub-pathway: L-valine from pyruvate
Step 2 of 4: Ketol-acid reductoisomerase (NADP(+)), gene ilvC (SACOL2045), UniProt Q5HEE5, EC 1.1.1.86
  (2R)-2,3-dihydroxy-3-methylbutanoate + NADP(+) = (2S)-2-acetolactate + NADPH + H(+) [RHEA:22068]
  (2R,3R)-2,3-dihydroxy-3-methylpentanoate + NADP(+) = (S)-2-ethyl-2-hydroxy-3-oxobutanoate + NADPH + H(+) [RHEA:13493]
  Cofactors: Mg(2+)
  Function: Involved in the biosynthesis of branched-chain amino acids (BCAA). Catalyzes an alkyl-migration followed by a ketol-acid reduction of (S)-2-acetolactate (S2AL) to yield (R)-2,3-dihydroxy-isovalerate. In the isomerase reaction, S2AL is rearranged via a Mg-dependent methyl migration to produce 3-hydroxy-3-methyl-2-ketobutyrate (HMKB). In the reductase reaction, this 2-ketoacid undergoes a metal-dependent reduction by NADPH to yield (R)-2,3-dihydroxy-isovalerate.
  Evidence for the pathway: by sequence model
Step 3 of 4: Dihydroxy-acid dehydratase, gene ilvD (SACOL2042), UniProt Q5HEE8, EC 4.2.1.9
  (2R)-2,3-dihydroxy-3-methylbutanoate => 3-methyl-2-oxobutanoate + H2O [RHEA:24809]
  (2R,3R)-2,3-dihydroxy-3-methylpentanoate => (S)-3-methyl-2-oxopentanoate + H2O [RHEA:27694]
  Cofactors: [2Fe-2S] cluster, Mg(2+)
  Function: Functions in the biosynthesis of branched-chain amino acids. Catalyzes the dehydration of (2R,3R)-2,3-dihydroxy-3-methylpentanoate (2,3-dihydroxy-3-methylvalerate) into 2-oxo-3-methylpentanoate (2-oxo-3-methylvalerate) and of (2R)-2,3-dihydroxy-3-methylbutanoate (2,3-dihydroxyisovalerate) into 2-oxo-3-methylbutanoate (2-oxoisovalerate), the penultimate precursor to L-isoleucine and L-valine, respectively.
  Evidence for the pathway: by sequence model
Step 4 of 4: Probable branched-chain-amino-acid aminotransferase, gene ilvE (SACOL0600), UniProt Q5HIC1, EC 2.6.1.42
  L-leucine + 2-oxoglutarate = 4-methyl-2-oxopentanoate + L-glutamate [RHEA:18321]
  L-isoleucine + 2-oxoglutarate = (S)-3-methyl-2-oxopentanoate + L-glutamate [RHEA:24801]
  L-valine + 2-oxoglutarate = 3-methyl-2-oxobutanoate + L-glutamate [RHEA:24813]
  Cofactors: pyridoxal 5'-phosphate
  Function: Acts on leucine, isoleucine and valine.

Pathway: L-valine biosynthesis (amino-acid biosynthesis) in Staphylococcus aureus (strain COL).
